# References for The Amino Acid/Auxin Permease (AAAP) Family (TC 2.A.18)

Akbudak, M.A. and E. Filiz. (2020). Genome-wide investigation of proline transporter (ProT) gene family in tomato: Bioinformatics and expression analyses in response to drought stress. Plant Physiol. Biochem 157: 13-22. [Epub: Ahead of Print]
Anderson, C.M., A. Howard, J.R. Walters, V. Ganapathy, and D.T. Thwaites. (2009). Taurine uptake across the human intestinal brush-border membrane is via two transporters: H+-coupled PAT1 (SLC36A1) and Na+- and Cl--dependent TauT (SLC6A6). J. Physiol. 587: 731-744.
Aubrey, K.R., F.M. Rossi, R. Ruivo, S. Alboni, G.C. Bellenchi, A. Le Goff, B. Gasnier, and S. Supplisson. (2007). The transporters GlyT2 and VIAAT cooperate to determine the vesicular glycinergic phenotype. J. Neurosci. 27: 6273-6281.
Bagchi, S., H.A. Baomar, S. Al-Walai, S. Al-Sadi, and R. Fredriksson. (2014). Histological analysis of SLC38A6 (SNAT6) expression in mouse brain shows selective expression in excitatory neurons with high expression in the synapses. PLoS One 9: e95438.
Balkrishna, S., A. Bröer, A. Kingsland, and S. Bröer. (2010). Rapid downregulation of the rat glutamine transporter SNAT3 by a caveolin-dependent trafficking mechanism in Xenopus laevis oocytes. Am. J. Physiol. Cell Physiol. 299: C1047-1057.
Balzan, S., G.S. Johal, and N. Carraro. (2014). The role of auxin transporters in monocots development. Front Plant Sci 5: 393.
Bennett, M.J., A. Marchant, H.G. Green, S.T. May, S.P. Ward, P.A. Millner, A.R. Walker, B. Schulz, and K.A. Feldmann. (1996). Arabidopsis AUX1 gene: a permease-like regulator of root gravitropism. Science 273: 948-950.
Bensimon, A., M.D. Pizzagalli, F. Kartnig, V. Dvorak, P. Essletzbichler, G.E. Winter, and G. Superti-Furga. (2020). Targeted Degradation of SLC Transporters Reveals Amenability of Multi-Pass Transmembrane Proteins to Ligand-Induced Proteolysis. Cell Chem Biol. [Epub: Ahead of Print]
Bock, K.W., D. Honys, J.M. Ward, S. Padmanaban, E.P. Nawrocki, K.D. Hirschi, D. Twell, and H. Sze. (2006). Integrating membrane transport with male gametophyte development and function through transcriptomics. Plant Physiol. 140: 1151-1168.
Boll, M., H. Daniel, and B. Gasnier. (2004). The SLC36 family: proton-coupled transporters for the absorption of selected amino acids from extracellular and intracellular proteolysis. Pflugers Arch 447: 776-779.
Boll, M., M. Foltz, I. Rubio-Aliaga, G. Kottra, and H. Daniel. (2002). Functional characterization of two novel mammalian electrogenic proton-dependent amino acid cotransporters. J. Biol. Chem. 277: 22966-22973.
Bröer, S. (2008). Amino acid transport across mammalian intestinal and renal epithelia. Physiol. Rev. 88: 249-286.
Carraro, N., T.E. Tisdale-Orr, R.M. Clouse, A.S. Knöller, and R. Spicer. (2012). Diversification and Expression of the PIN, AUX/LAX, and ABCB Families of Putative Auxin Transporters in Populus. Front Plant Sci 3: 17.
Castellano, B.M., A.M. Thelen, O. Moldavski, M. Feltes, R.E. van der Welle, L. Mydock-McGrane, X. Jiang, R.J. van Eijkeren, O.B. Davis, S.M. Louie, R.M. Perera, D.F. Covey, D.K. Nomura, D.S. Ory, and R. Zoncu. (2017). Lysosomal cholesterol activates mTORC1 via an SLC38A9-Niemann-Pick C1 signaling complex. Science 355: 1306-1311.
Chan, K., S.M. Busque, M. Sailer, C. Stoeger, S. Bröer, H. Daniel, I. Rubio-Aliaga, and C.A. Wagner. (2015). Loss of function mutation of the Slc38a3 glutamine transporter reveals its critical role for amino acid metabolism in the liver, brain, and kidney. Pflugers Arch. [Epub: Ahead of Print]
Chang, H.C. and D.R. Bush. (1997). Topology of NAT2 (AAP1): a prototypical example of a new family of amino acid transporters. J. Biol. Chem. 272: 30552-30557.
Chardwiriyapreecha S., Mukaiyama H., Sekito T., Iwaki T., Takegawa K. and Kakinuma Y. (2010). Avt5p is required for vacuolar uptake of amino acids in the fission yeast Schizosaccharomyces pombe. FEBS Lett. 584(11):2339-45.
Chaudhry, F.A., D. Krizaj, P. Larsen, R.J. Reimer, J. Storm-Mathiesen, D.R. Copenhagen, M.P. Kavanaugh, and R.H. Edwards. (2001). Coupled and uncoupled proton movement regulates amino acid transport by System N. EMBO J. 20: 7041-7051.
Chaudhry, F.A., D. Schmitz, R.J. Reimer, P. Larsson, A.T. Gray, R. Nicoll, M. Kavanaugh, and R.H. Edwards. (2002). Glutamine uptake by neurons: interaction of protons with system A transporters. J. Neurosci. 22: 62-72.
Chen, L. and D.R. Bush. (1997). LHT1, a lysine- and histidine-specific amino acid transporter in arabidopsis. Plant Physiol. 115: 1127-1134.
Chowdhury, B., Y.B. Chan, and E.A. Kravitz. (2017). Putative transmembrane transporter modulates higher-level aggression in Drosophila. Proc. Natl. Acad. Sci. USA. [Epub: Ahead of Print]
Dorn M., Weiwad M., Markwardt F., Laug L., Rudolph R., Brandsch M. and Bosse-Doenecke E. (2009). Identification of a disulfide bridge essential for transport function of the human proton-coupled amino acid transporter hPAT1. J Biol Chem. 284(33):22123-32.
Fan, S.J. and D.C.I. Goberdhan. (2018). PATs and SNATs: Amino Acid Sensors in Disguise. Front Pharmacol 9: 640.
Fan, T., C. Wu, W. Yang, T. Lv, Y. Zhou, and C. Tian. (2023). The Gene Family in Rice: Molecular Characterization, Transport Functions and Expression Analysis. Plants (Basel) 12:.
Farsi, Z., J. Preobraschenski, G. van den Bogaart, D. Riedel, R. Jahn, and A. Woehler. (2016). Single-vesicle imaging reveals different transport mechanisms between glutamatergic and GABAergic vesicles. Science 351: 981-984.
Fei, Y., M. Sugawara, T. Nakanishi, W. Huang, H. Wang, P.D. Prasad, F.H. Leibach, and V. Ganapathy. (2000). Primary structure, genomic organization, and functional and electrogenic characteristics of human system N1, a Na+- and H+-coupled glutamine transporter. J. Biol. Chem. 275: 23707-23717.
Feng, H., N. Edwards, C.M.H. Anderson, M. Althaus, R.P. Duncan, Y.C. Hsu, C.W. Luetje, D.R.G. Price, A.C.C. Wilson, and D.T. Thwaites. (2019). Trading amino acids at the aphid- symbiotic interface. Proc. Natl. Acad. Sci. USA 116: 16003-16011.
Feng, Z.Q., X. Wang, T. Li, X.F. Wang, H.F. Li, and C.X. You. (2022). Genome-wide identification and comparative analysis of genes encoding AAPs in apple (Malus × domestica Borkh.). Gene 832: 146558.
Fischer, W-N., M. Kwart, S. Hummel, and W.B. Frommer. (1995). Substrate specificity and expression profile of amino acid transporters (AAPs) in Arabidopsis. J. Biol. Chem. 270: 16315-16320.
Fischer, W.N., D.D. Loo, W. Koch, U. Ludewig, K.J. Boorer, M. Tegeder, D. Rentsch, E.M. Wright, and W.B. Frommer. (2002). Low and high affinity amino acid H+-cotransporters for cellular import of neutral and charged amino acids. Plant J. 29: 717-731.
Forde, N., C.A. Simintiras, R. Sturmey, S. Mamo, A.K. Kelly, T.E. Spencer, F.W. Bazer, and P. Lonergan. (2014). Amino acids in the uterine luminal fluid reflects the temporal changes in transporter expression in the endometrium and conceptus during early pregnancy in cattle. PLoS One 9: e100010.
Gandasi, N.R., V. Arapi, M.E. Mickael, P.A. Belekar, L. Granlund, L. Kothegala, R. Fredriksson, and S. Bagchi. (2021). Glutamine Uptake via SNAT6 and Caveolin Regulates Glutamine-Glutamate Cycle. Int J Mol Sci 22:.
Gasnier, B. (2004). The SLC32 transporter, a key protein for the synaptic release of inhibitory amino acids. Pflugers Arch 447: 756-759.
Ge, Y., Y. Gu, J. Wang, and Z. Zhang. (2018). Membrane topology of rat sodium-coupled neutral amino acid transporter 2 (SNAT2). Biochim. Biophys. Acta. 1860: 1460-1469.
Girardi, E., A. César-Razquin, S. Lindinger, K. Papakostas, J. Konecka, J. Hemmerich, S. Kickinger, F. Kartnig, B. Gürtl, K. Klavins, V. Sedlyarov, A. Ingles-Prieto, G. Fiume, A. Koren, C.H. Lardeau, R. Kumaran Kandasamy, S. Kubicek, G.F. Ecker, and G. Superti-Furga. (2020). A widespread role for SLC transmembrane transporters in resistance to cytotoxic drugs. Nat Chem Biol 16: 469-478.
Goberdhan, D.C., D. Meredith, C.A. Boyd, and C. Wilson. (2005). PAT-related amino acid transporters regulate growth via a novel mechanism that does not require bulk transport of amino acids. Development. 132: 2365-2375.
Gu, S., H.L. Roderick, P. Camacho, and J.X. Jiang. (2000). Identification and characterization of an amino acid transporter expressed differentially in liver. Proc. Natl. Acad. Sci. USA 97: 3230-3235.
Gu, X., J.M. Orozco, R.A. Saxton, K.J. Condon, G.Y. Liu, P.A. Krawczyk, S.M. Scaria, J.W. Harper, S.P. Gygi, and D.M. Sabatini. (2017). SAMTOR is an S-adenosylmethionine sensor for the mTORC1 pathway. Science 358: 813-818.
Hägglund, M.G., S. Sreedharan, V.C. Nilsson, J.H. Shaik, I.M. Almkvist, S. Bäcklin, O. Wrange, and R. Fredriksson. (2011). Identification of SLC38A7 (SNAT7) protein as a glutamine transporter expressed in neurons. J. Biol. Chem. 286: 20500-20511.
Hatanaka, T., W. Huang, H. Wang, M. Sugawara, P.D. Prasad, F.H. Leibach, and V. Ganapathy. (2000). Primary structure, functional characteristics and tissue expression pattern of human ATA2, a subtype of amino acid transport system A. Biochim. Biophys. Acta 1467: 1-6.
Hatanaka, T., Y. Hatanaka, and M. Setou. (2006b). Regulation of amino acid transporter ATA2 by ubiquitin ligase Nedd4-2. J. Biol. Chem. 281: 35922-35930.
Hatanaka, T., Y. Hatanaka, J. Tsuchida, V. Ganapathy, and M. Setou. (2006a). Amino acid transporter ATA2 is stored at the trans-Golgi network and released by insulin stimulus in adipocytes. J. Biol. Chem. 281: 39273-39284.
Hellsten, S.V., M.G. Hägglund, M.M. Eriksson, and R. Fredriksson. (2017). The neuronal and astrocytic protein SLC38A10 transports glutamine, glutamate, and aspartate, suggesting a role in neurotransmission. FEBS Open Bio 7: 730-746.
Hirner, A., F. Ladwig, H. Stransky, S. Okumoto, M. Keinath, A. Harms, W.B. Frommer, and W. Koch. (2006). Arabidopsis LHT1 is a high-affinity transporter for cellular amino acid uptake in both root epidermis and leaf mesophyll. Plant Cell 18: 1931-1946.
Hua, Y., W.J. Hua, C.C. Feng, and Q.W. Zhu. (2024). N-methyladenosine modification of SLC38A7 promotes cell migration, invasion, oxidative phosphorylation, and mitochondrial function in gastric cancer. J. Biol. Chem. 300: 107843. [Epub: Ahead of Print]
Hyde, R., E.L. Cwiklinski, K. MacAulay, P.M. Taylor, and H.S. Hundal. (2007). Distinct sensor pathways in the hierarchical control of SNAT2, a putative amino acid transceptor, by amino acid availability. J. Biol. Chem. 282: 19788-19798.
Jiang, H., Y. Li, H. Qin, Y. Li, H. Qi, C. Li, N. Wang, R. Li, Y. Zhao, S. Huang, J. Yu, X. Wang, R. Zhu, C. Liu, Z. Hu, Z. Qi, D. Xin, X. Wu, and Q. Chen. (2018). Identification of Major QTLs Associated With First Pod Height and Candidate Gene Mining in Soybean. Front Plant Sci 9: 1280.
Jing, D., F. Kong, X. Lu, G. Huang, J. Huang, H. Wang, Y. Shi, and C. Wang. (2025). Structural basis of auxin binding and transport by AUX1. Proc. Natl. Acad. Sci. USA 122: e2513424122.
Juge, N., A. Muroyama, M. Hiasa, H. Omote, and Y. Moriyama. (2009). Vesicular inhibitory amino acid transporter is a Cl-/γ-aminobutyrate Co-transporter. J. Biol. Chem. 284: 35073-35078.
Jung, J., H.M. Genau, and C. Behrends. (2015). Amino Acid-Dependent mTORC1 Regulation by the Lysosomal Membrane Protein SLC38A9. Mol. Cell Biol. 35: 2479-2494.
Kasozi, K.I., E.T. MacLeod, I. Ntulume, and S.C. Welburn. (2022). An Update on African Trypanocide Pharmaceutics and Resistance. Front Vet Sci 9: 828111.
Kasture, A.S., F.P. Fischer, L. Kunert, M.L. Burger, A.C. Burgstaller, A. El-Kasaby, T. Hummel, and S. Sucic. (2022). as a model for unraveling unique molecular features of epilepsy elicited by human GABA transporter 1 variants. Front Neurosci 16: 1074427.
Kuht, H.J., J. Han, G.D.E. Maconachie, S.E. Park, S.T. Lee, R. McLean, V. Sheth, M. Hisaund, B. Dawar, N. Sylvius, U. Mahmood, F.A. Proudlock, I. Gottlob, H.T. Lim, and M.G. Thomas. (2020). SLC38A8 mutations result in arrested retinal development with loss of cone photoreceptor specialisation. Hum Mol Genet. [Epub: Ahead of Print]
Kvamme, E., I.A. Torgner, and B. Roberg. (2001). Kinetics and localization of brain phosphate activated glutaminase. J. Neurosci. Res 66: 951-958.
Lei, H.T., J. Ma, S. Sanchez Martinez, and T. Gonen. (2018). Crystal structure of arginine-bound lysosomal transporter SLC38A9 in the cytosol-open state. Nat Struct Mol Biol 25: 522-527.
Marafi, D., J.M. Fatih, R. Kaiyrzhanov, M.P. Ferla, C. Gijavanekar, A. Al-Maraghi, N. Liu, E. Sites, H.S. Alsaif, M. Al-Owain, M. Zakkariah, E. El-Anany, U. Guliyeva, S. Guliyeva, C. Gaba, A. Haseeb, A.M. Alhashem, E. Danish, V. Karageorgou, C. Beetz, A.A. Subhi, S.V. Mullegama, E. Torti, M. Sebastin, M.S. Breilyn, S. Duberstein, M.S. Abdel-Hamid, T. Mitani, H. Du, J.A. Rosenfeld, S.N. Jhangiani, Z. Coban Akdemir, R.A. Gibbs, J.C. Taylor, K.A. Fakhro, J.V. Hunter, D. Pehlivan, M.S. Zaki, J.G. Gleeson, R. Maroofian, H. Houlden, J.E. Posey, V.R. Sutton, F.S. Alkuraya, S.H. Elsea, and J.R. Lupski. (2022). Biallelic variants in SLC38A3 encoding a glutamine transporter cause epileptic encephalopathy. Brain 145: 909-924.
McIntire, S.L., R.J. Reimer, K. Schuske, R.H. Edwards, and E.M. Jorgensen. (1997). Identification and characterization of the vesicular GABA transporter. Nature 389: 870-876.
Miyauchi, S., E.L. Abbot, L. Zhuang, R. Subramanian, V. Ganapathy, and D.T. Thwaites. (2005). Isolation and function of the amino acid transporter PAT1 (slc36a1) from rabbit and discrimination between transport via PAT1 and system IMINO in renal brush-border membrane vesicles. Mol. Membr. Biol. 22: 549-559.
Mohanta, T.K., N. Mohanta, and H. Bae. (2015). Identification and Expression Analysis of PIN-Like (PILS) Gene Family of Rice Treated with Auxin and Cytokinin. Genes (Basel) 6: 622-640.
Nakanishi, T., R. Kekuda, Y.J. Fei, T. Hatanaka, M. Sugawara, R.G. Martindale, F.H. Leibach, P.D. Prasad, and V. Ganapathy. (2001). Cloning and functional characterization of a new subtype of the amino acid transport system N. Am. J. Physiol. Cell Physiol. 281: C1757-1768.
Okumoto, S., R. Schmidt, M. Tegeder, W.N. Fischer, D. Rentsch, W.B. Frommer, and W. Koch. (2002). High affinity amino acid transporters specifically expressed in xylem parenchyma and developing seeds of Arabidopsis. J. Biol. Chem. 277: 45338-45346.
Perez, Y., L. Gradstein, H. Flusser, B. Markus, I. Cohen, Y. Langer, M. Marcus, T. Lifshitz, R. Kadir, and O.S. Birk. (2014). Isolated foveal hypoplasia with secondary nystagmus and low vision is associated with a homozygous SLC38A8 mutation. Eur J Hum Genet 22: 703-706.
Pérez-Henríquez, P. and Z. Yang. (2023). Extranuclear auxin signaling: a new insight into auxin''s versatility. New Phytol 237: 1115-1121.
Platzer, K., H. Sticht, C. Bupp, M. Ganapathi, E.M. Pereira, G. Le Guyader, F. Bilan, L.B. Henderson, J.R. Lemke, H. Taschenberger, N. Brose, R. Abou Jamra, and S.M. Wojcik. (2022). De Novo Missense Variants in SLC32A1 Cause a Developmental and Epileptic Encephalopathy Due to Impaired GABAergic Neurotransmission. Ann Neurol. [Epub: Ahead of Print]
Rabby, M.G., M.M. Hossen, M.M. Kamal, and M.N. Islam. (2022). Genome-Wide Identification and Functional Analysis of Lysine Histidine Transporter (LHT) Gene Families in Maize. Genet Res (Camb) 2022: 2673748.
Rebsamen, M., L. Pochini, T. Stasyk, M.E. de Araújo, M. Galluccio, R.K. Kandasamy, B. Snijder, A. Fauster, E.L. Rudashevskaya, M. Bruckner, S. Scorzoni, P.A. Filipek, K.V. Huber, J.W. Bigenzahn, L.X. Heinz, C. Kraft, K.L. Bennett, C. Indiveri, L.A. Huber, and G. Superti-Furga. (2015). SLC38A9 is a component of the lysosomal amino acid sensing machinery that controls mTORC1. Nature 519: 477-481.
Reimer, R.J., F.A. Chaudhury, A.T. Gray, and R.H. Edwards. (2000). Amino acid transport System A resembles System N in sequence but differs in mechanism. Proc. Natl. Acad. Sci. USA 97: 7715-7720.
Reinhardt, D., E.-R. Pesce, P. Stieger, T. Mandel, K. Baltensperger, M. Bennett, J. Traas, J. Friml, and C. Kuhlemeier. (2003). Regulation of phyllotaxis by polar auxin transport. Nature 426: 255-260.
Ren, X., L. Huang, S. Cheng, J. Wang, and N. Li. (2024). Novel pathogenic variants of SLC38A8 gene and literature review. Eur J Ophthalmol 34: 1740-1749.
Rentsch, D., B. Hirner, E. Schmeizer, and W.B. Frommer. (1996). Salt stress-induced proline transporters and salt stress-repressed broad specificity amino acid permeases identified by suppression of a yeast amino acid permease-targeting mutant. Plant Cell 8: 1437-1446.
Rode, J., L. Yang, J. König, A.N. Hutchinson, R. Wall, N. Venizelos, R.J. Brummer, I. Rangel, and R. Vumma. (2021). Butyrate Rescues Oxidative Stress-Induced Transport Deficits of Tryptophan: Potential Implication in Affective or Gut-Brain Axis Disorders. Neuropsychobiology 80: 253-263.
Rodríguez, A., A. Ortega, L.C. Berumen, M.G. García-Alcocer, C. Giménez, and F. Zafra. (2014). Expression of the System N transporter (SNAT5/SN2) during development indicates its plausible role in glutamatergic neurotransmission. Neurochem Int 73: 166-171.
Rubio-Aliaga, I., M. Boll, D.M.V. Weisenhorn, M. Foltz, G. Kottra, and H. Daniel. (2004). The proton/amino acid cotransporter PAT2 is expressed in neurons with a different subcellular localization than its paralog PAT1. J. Biol. Chem. 279: 2754-2760.
Russnak, R., D. Konczal, and S.L. McIntire. (2001). A family of yeast proteins mediating bidirectional vacuolar amino acid transport. J. Biol. Chem. 276: 23849-23857.
Sakaew, W., A. Tachow, W. Thoungseabyoun, S. Khrongyut, A. Rawangwong, Y. Polsan, W. Masahiko, H. Kondo, and W. Hipkaeo. (2018). Expression and localization of VIAAT in distal uriniferous tubular epithelium of mouse. Ann Anat 222: 21-27. [Epub: Ahead of Print]
Santiago, J.P. and M. Tegeder. (2016). Connecting Source with Sink: The Role of Arabidopsis AAP8 in Phloem Loading of Amino Acids. Plant Physiol. 171: 508-521.
Schlisselberg, D., E. Mazarib, E. Inbar, D. Rentsch, P.J. Myler, and D. Zilberstein. (2015). Size does matter: 18 amino acids at the N-terminal tip of an amino acid transporter in Leishmania determine substrate specificity. Sci Rep 5: 16289.
Schmidt, R., H. Stransky, and W. Koch. (2007). The amino acid permease AAP8 is important for early seed development in Arabidopsis thaliana. Planta 226: 805-813.
Schmidt, R.S., J.P. Macêdo, M.E. Steinmann, A.G. Salgado, P. Bütikofer, E. Sigel, D. Rentsch, and P. Mäser. (2018). Transporters of Trypanosoma brucei-phylogeny, physiology, pharmacology. FEBS J. 285: 1012-1023.
Shaked-Mishan, P., M. Suter-Grotemeyer, T. Yoel-Almagor, N. Holland, D. Zilberstein, and D. Rentsch D. (2006). A novel high-affinity arginine transporter from the human parasitic protozoan Leishmania donovani. Mol. Microbiol. 60: 30-38.
Shen, K. and D.M. Sabatini. (2018). Ragulator and SLC38A9 activate the Rag GTPases through noncanonical GEF mechanisms. Proc. Natl. Acad. Sci. USA 115: 9545-9550.
Shi, Q., R. Padmanabhan, C.J. Villegas, S. Gu, and J.X. Jiang. (2011). Membrane Topological Structure of Neutral System N/A Amino Acid Transporter 4 (SNAT4) Protein. J. Biol. Chem. 286: 38086-38094.
Sugawara, M., T. Nakanishi, Y.J. Fei, R.G. Martindale, M.E. Ganapathy, F.H. Leibach, and V. Ganapathy. (2000). Structure and function of ATA3, a new subtype of amino acid transport system A, primarily expressed in the liver and skeletal muscle. Biochim. Biophys. Acta. 1509: 7-13.
Sugawara, M., T. Nakanishi, Y.J. Fei, W. Huang, M.E. Ganapathy, F.H. Leibach, and V. Ganapathy. (2000). Cloning of an amino acid transporter with functional characteristics and tissue expression pattern identical to that of system A. J. Biol. Chem. 275: 16473-16477.
Sundberg, B.E., E. Wååg, J.A. Jacobsson, O. Stephansson, J. Rumaks, S. Svirskis, J. Alsiö, E. Roman, T. Ebendal, V. Klusa, and R. Fredriksson. (2008). The evolutionary history and tissue mapping of amino acid transporters belonging to solute carrier families SLC32, SLC36, and SLC38. J Mol Neurosci 35: 179-193.
Svennerstam, H., U. Ganeteg, and T. Näsholm. (2008). Root uptake of cationic amino acids by Arabidopsis depends on functional expression of amino acid permease 5. New Phytol 180: 620-630.
Svennerstam, H., U. Ganeteg, C. Bellini, and T. Näsholm. (2007). Comprehensive screening of Arabidopsis mutants suggests the lysine histidine transporter 1 to be involved in plant uptake of amino acids. Plant Physiol. 143: 1853-1860.
Swarup, R. and R. Bhosale. (2019). Developmental Roles of AUX1/LAX Auxin Influx Carriers in Plants. Front Plant Sci 10: 1306.
Taurino, G., M. Chiu, M.G. Bianchi, E. Griffini, and O. Bussolati. (2023). The /SNAT5 amino acid transporter: from pathophysiology to pro-cancer roles in the tumor microenvironment. Am. J. Physiol. Cell Physiol. [Epub: Ahead of Print]
Thwaites, D.T. and C.M. Anderson. (2011). The SLC36 family of proton-coupled amino acid transporters and their potential role in drug transport. Br J Pharmacol 164: 1802-1816.
Tian, J., K. Chang, Y. Lei, S. Li, J. Wang, C. Huang, and F. Zhong. (2023). Genome-Wide Identification of Proline Transporter Gene Family in Non-Heading Chinese Cabbage and Functional Analysis of under Heat Stress. Int J Mol Sci 25:.
Trip, H., M.E. Evers, and A.J.M. Driessen. (2004). PcMtr, an aromatic and neutral aliphatic amino acid permease of Penicillium chrysogenum. Biochim. Biophys. Acta 1667: 167-173.
Tsitsiou E., Sibley CP., D'Souza SW., Catanescu O., Jacobsen DW. and Glazier JD. (2009). Homocysteine transport by systems L, A and y+L across the microvillous plasma membrane of human placenta. J Physiol. 587(Pt 16):4001-13.
Ung, K.L., L. Schulz, L. Zuzic, B.L. Amsinck, S. Koutnik-Abele, I. Benhammouche, C.G. Andersen, L. Nel, B. Schiøtt, D.L. Stokes, U.Z. Hammes, and B.P. Pedersen. (2025). Structures and mechanism of the AUX/LAX transporters involved in auxin import. Nat Plants. [Epub: Ahead of Print]
Varoqui, H., H. Zhu, D. Yao, H. Ming, and J.D. Erickson. (2000). Cloning and functional identification of a neuronal glutamine transporter. J. Biol. Chem. 275: 4049-4054.
Voigt, V., L. Laug, K. Zebisch, I. Thondorf, F. Markwardt, and M. Brandsch. (2013). Transport of the areca nut alkaloid arecaidine by the human proton-coupled amino acid transporter 1 (hPAT1). J Pharm Pharmacol 65: 582-590.
Wang, S., Z.Y. Tsun, R.L. Wolfson, K. Shen, G.A. Wyant, M.E. Plovanich, E.D. Yuan, T.D. Jones, L. Chantranupong, W. Comb, T. Wang, L. Bar-Peled, R. Zoncu, C. Straub, C. Kim, J. Park, B.L. Sabatini, and D.M. Sabatini. (2015). Metabolism. Lysosomal amino acid transporter SLC38A9 signals arginine sufficiency to mTORC1. Science 347: 188-194.
Wang, Z., F. Yemanyi, A.K. Blomfield, K. Bora, S. Huang, C.H. Liu, W.R. Britton, S.S. Cho, Y. Tomita, Z. Fu, J.X. Ma, W.H. Li, and J. Chen. (2022). Amino acid transporter SLC38A5 regulates developmental and pathological retinal angiogenesis. Elife 11:.
Williams, L.E. and A.J. Miller. (2001). Transporters responsible for the uptake and partitioning of nitrogenous solutes. Annu. Rev. Plant Physiol. Plant Mol. Biol. 52: 659-688.
Wipf, D., U. Ludewig, M. Tegeder, D. Rentsch, W. Koch, and W.B. Frommer. (2002). Conservation of amino acid transporters in fungi, plants and animals. Trends Biochem. Sci. 27: 139-147.
Wu, H., P. Hu, Y. Xu, C. Xiao, Z. Chen, X. Liu, J. Jia, and H. Xu. (2021). Phloem Delivery of Fludioxonil by Plant Amino Acid Transporter-Mediated Polysuccinimide Nanocarriers for Controlling Fusarium Wilt in Banana. J Agric Food Chem 69: 2668-2678.
Wunderlich, J. (2022). Updated List of Transport Proteins in. Front Cell Infect Microbiol 12: 926541.
Xiao, Y., C. Hu, T. Hsiang, and J. Li. (2023). Amino acid permease RcAAP1 increases the uptake and phloem translocation of an L-valine-phenazine-1-carboxylic acid conjugate. Front Plant Sci 14: 1191250.
Yang, Y., Y. Chai, J. Liu, J. Zheng, Z. Zhao, A. Amo, C. Cui, Q. Lu, L. Chen, and Y.G. Hu. (2021). Amino acid transporter (AAT) gene family in foxtail millet (Setaria italica L.): widespread family expansion, functional differentiation, roles in quality formation and response to abiotic stresses. BMC Genomics 22: 519.
Yao, D., B. Mackenzie, H. Ming, H. Varoqui, H. Zhu, M.A. Hediger, and J.D. Erickson. (2000). A novel system A isoform mediating Na+/neutral amino acid cotransport. J. Biol. Chem. 275: 22790-22797.
Young, G.B., D.L. Jack, D.W. Smith, and M.H. Saier, Jr. (1999). The amino acid/auxin:proton symport permease family. Biochim. Biophys. Acta 1415: 306-322.
Zhang, Z. and C. Grewer. (2007). The sodium-coupled neutral amino acid transporter SNAT2 mediates an anion leak conductance that is differentially inhibited by transported substrates. Biophys. J. 92: 2621-2632.
Zhang, Z., C.B. Zander, and C. Grewer. (2011). The C-terminal domain of the neutral amino acid transporter SNAT2 regulates transport activity through voltage-dependent processes. Biochem. J. 434: 287-296.
Zhao, L., X. Ji, X. Zhang, L. Li, Y. Jin, and W. Liu. (2018). FLCN is a novel Rab11A-interacting protein and is involved in the Rab11A-mediated recycling transport. J Cell Sci. [Epub: Ahead of Print]